Human Transbodies to Reverse Transcriptase Connection Subdomain of HIV-1 Gag-Pol Polyprotein Reduce Infectiousness of the Virus Progeny
Human Transbodies to Reverse Transcriptase Connection Subdomain of HIV-1 Gag-Pol Polyprotein Reduce Infectiousness of the Virus Progeny. Watee Seesuay, et al. Vaccines (Basel). 2021 Aug;9(8):893. PMC8402387, F9

Conceptualized activity of the RTCD-bound CPP-HuscFv11 in the HIV-1 infectious cycle. (1) The CPP-HuscFv11 is delivered intracellularly via the endocytic pathway; the transbodies escape into infected cell cytoplasm (CPP function). (2) The antibody recognizes its target, which is (3) reverse transcriptase connection domain (RTCD) in Gag-Pol polyprotein at the plasma membrane. (4) The antibody is trapped in the budded virion through the virus assembly pathway. (5) The antibody in the virion prevents virion maturation by interfering with Gag-Pol homodimerization (via RTCD) which hinders virus protease (PR) activation, leaving the immature virus non-infectious (6).
